MNXR120466: reaction in the MetaNetX namespace

Reaction: S-adenosyl-L-homocysteine + a [glycerolipid]-(E)-11-methyl-12-octadec-12-enoate = S-adenosyl-L-methionine + cis-vaccenoyl group
Not balanced or not checked.
Compounds:
- S-adenosyl-L-homocysteine (MNXM1102167; chebi:57856), C14H20N6O5S, charge 0, SMILES NC1=NC=NC2=C1N=CN2[C@@H]1O[C@H](CSCC[C@H]([NH3+])C(=O)[O-])[C@@H](O)[C@H]1O
- a [glycerolipid]-(E)-11-methyl-12-octadec-12-enoate (MNXM164439; metacycM:E-11-methyl-12-octadec-12-enoate-lipid), C19H35O*, charge 0, SMILES [*]C(=O)CCCCCCCCCC(C)/C=C/CCCCC
- S-adenosyl-L-methionine (MNXM1363767; chebi:59789), C15H23N6O5S, charge 1, SMILES C[S+](CC[C@H]([NH3+])C(=O)[O-])C[C@H]1O[C@@H](N2C=NC3=C2N=CN=C3N)[C@H](O)[C@@H]1O
- cis-vaccenoyl group (MNXM47028; chebi:23313), C18H33O*, charge 0, SMILES [*]C(=O)CCCCCCCCC/C=C\CCCCCC
EC numbers: 2.1.1

The same reaction in each source database:
- MetaCyc RXN-16880: S-adenosyl-L-methionine + a [glycerolipid]-vaccenate => a [glycerolipid]-(E)-11-methyl-12-octadec-12-enoate + S-adenosyl-L-homocysteine + H+
- ModelSEED rxn45622: S-Adenosyl-L-methionine + Vaccenoyl-Lipid = S-Adenosyl-homocysteine + H+ + E-11-methyl-12-octadec-12-enoate-lipid
